[protein]-with a C-terminal TM segment (cpd43106) in ModelSEED biochemistry

Formed in:
- H2O [inside] + ATP [inside] + [protein]-with a C-terminal TM segment [outside] => ADP [inside] + Phosphate [inside] + H+ [inside] + [protein]-with a C-terminal TM segment [inside] (rxn56037)